Reaction: 1-deoxy-11beta-hydroxypentalenate:NAD+ oxidoreductase
KEGG reaction R10156

## Equation
1-Deoxy-11beta-hydroxypentalenate + NAD+ <=> 1-Deoxy-11-oxopentalenate + NADH + H+

## Compounds
  NAD+ (C00003, C21H28N7O14P2)
  NADH (C00004, C21H29N7O14P2)
  H+ (C00080, H)
  1-Deoxy-11-oxopentalenate (C20400, C15H20O3)
  1-Deoxy-11beta-hydroxypentalenate (C20403, C15H22O3)

## Substrate-product pairs
  NAD+ / NADH (RC00001)
  1-Deoxy-11-oxopentalenate / 1-Deoxy-11beta-hydroxypentalenate (RC00154)

## Pathways
  Biosynthesis of various antibiotics (map00998)
  Metabolic pathways (map01100)
  Biosynthesis of secondary metabolites (map01110)

## Modules
  Pentalenolactone biosynthesis, farnesyl-PP => pentalenolactone (M00819)

## Enzymes
  1-deoxy-11beta-hydroxypentalenate dehydrogenase (EC 1.1.1.340)

## Orthologs
  1-deoxy-11beta-hydroxypentalenate dehydrogenase (ptlF, K17747)

## Cross-references
  RHEA: 34562
